Pathway figure: MiRNA function in the immune system
Paper: Noncoding RNAs and chronic inflammation: Micro‐managing the fire within. Margaret Alexander, et al. Bioessays. 2015 Sep;37(9):1005-1015. PMC5054901, F2
Automatic matches of the figure's words to Homo sapiens gene names (unchecked): MYD88, IRAK1, TRAF6, ICOS, PTEN, PHLPP2

Caption: Mechanisms of miRNA function in the immune system. miRNAs can have various functions within the immune system and can act in different manners. A: For example, miR‐146a acts as an anti‐inflammatory miRNA via feedback inhibition of an inflammatory pathway. B: miR‐155, on the other hand, is a pro‐inflammatory miRNA that acts in a feed‐forward manner bolstering the immune response. C: miR‐181a is also a pro‐inflammatory miRNA that acts by inhibiting phosphatases that block the activation of T cell genes thus activating T cells. D: Finally, the miR‐17∼92 cluster is involved in promoting the differentiation of a subset of inflammatory T cells called T follicular helpers cells (TFH).
